6-Hydroxychlorzoxazone (Homo sapiens): relations recorded in Comparative Toxicogenomics Database

6-Hydroxychlorzoxazone is produced from chlorzoxazone.